Ortholog: tolloid-like protein 2
KEGG ortholog K13047
Symbol: TLL2
EC: 3.4.24.-

Functional classification
KEGG Orthology (KO) > Brite Hierarchies > Protein families: metabolism > Peptidases and inhibitors
Peptidases and inhibitors > Metallo peptidases > Family M12: astacin/adamalysin family

Genes in model organisms
Homo sapiens (human): TLL2
Mus musculus (house mouse): Tll2
Rattus norvegicus (rat): Tll2

References
Scott IC et al. Mammalian BMP-1/Tolloid-related metalloproteinases, including novel family member mammalian Tolloid-like 2, have differential enzymatic activities and distributions of expression relevant to patterning and skeletogenesis. Dev Biol 213:283-300 (1999) doi:10.1006/dbio.1999.9383
Goodman SA et al. BMP1-related metalloproteinases promote the development of ventral mesoderm in early Xenopus embryos. Dev Biol 195:144-57 (1998) PMID:9520331
